Reaction: NAD+ + Nalorphine <-> NADH + H+ + Nalorphinone (SABIO-RK)
MetaNetX Reaction: MNXR134179

Cavia porcellus: morphine 6-dehydrogenase (EC 1.1.1.218). Source: Purification and characterization of guinea pig liver morphine 6-dehydrogenase (PMID 2580834).
  - NAD+ + Nalorphine => Nalorphinone + H+ + NADH; tissue liver; rate law Michaelis-Menten; pH 9.7, 25 °C; Km(Nalorphine) 1.5e-05 M, Vmax/Km(Nalorphine) 0.7933 katal M^-1 g^-1, concentration(NAD+) 0.001 M, Vmax 1.183e-05 katal g^-1